Vps54 (MGI:MGI:2178798)
GO-CAM causal activity model. Organism: Mus musculus.

Annotated activities:
- Vps54 acts causally upstream of or within homeostasis of number of cells within a tissue (acts on population of motor neuron) [mutant phenotype: PMID 8815872]
- Vps54 acts causally upstream of or within retrograde transport, endosome to Golgi [sequence orthology: PMID 25799061]
- Vps54 acts causally upstream of or within musculoskeletal movement [mutant phenotype: PMID 8815872]
- Vps54 acts causally upstream of or within regulation of growth [mutant phenotype: PMID 8815872]
- Vps54 acts causally upstream of or within neurofilament cytoskeleton organization (occurs in spinal cord; occurs in motor neuron) [mutant phenotype: PMID 11493023]
- Vps54 acts causally upstream of or within lysosomal transport [sequence orthology: PMID 25799061]
Other statements:
- Vps54 (located in trans-Golgi network) [sequence orthology: PMID 25799061]
- Vps54 (part of GARP complex) [sequence orthology: PMID 25799061]